Caption: Schematic diagram of the antioxidant pathway of melatonin in frozen sperm of brown spot grouper: melatonin–MT2 receptor/PI3K/GSK-3β-mPTP-MMP
Paper: Melatonin May Improve Post-Thaw Sperm Motility in Epinephelus fuscoguttatus by Potentially Regulating Mitochondrial mPTP via the MT2/PI3K/GSK-3β Pathway: First Evidence in Teleosts. Yuxin Zhang, et al. Antioxidants (Basel). 2026 Apr;15(4). PMC13113446, F6
Pathway figure: Melatonin May Improve Post-Thaw Sperm Motility in Epinephelus fuscoguttatus by Potentially Regulating Mitochondrial mPTP via the MT2/PI3K/GSK-3B Pathway: First Evidence in Teleosts
